Possible Homo sapiens genes, matched automatically to the figure's text: TNF, THY1, SRC
Possible Mus musculus genes, matched automatically to the figure's text: Tnf, fc, Src

Caption: Signaling pathways involved in TNF/Thy-1-induced astrocyte polarization and migration. In astrocytes, TNF treatment induces integrin microcluster formation, increases Cx43 levels at the plasma membrane and prepares cells to respond to Thy-1. Once Thy-1 binds to the integrin microclusters, the receptors oligomerize further, thereby leading to the formation of bigger clusters and integrin activation. The active integrin protein then recruits signaling molecules, such as FAK, PI3K, Src, PLCγ. The activation of the phospholipase generates diacylglycerol (DAG) and IP3, which activates the inositol 1,4,5-trisphosphate receptor (IP3R) to allow the release of Ca2+ from intracellular stores. Increased intracellular Ca2+ leads to the opening of hemichannels, the consequent release of ATP to the extracellular medium, and the activation of P2X7 receptors, which allow Ca2+ entry into the cell. This signaling pathway is part of a more complex chain of events that eventually leads to cell polarization and migration (modified from []). Arrows with solid lines indicate proven connections which may or may not be direct. Arrows with dashed lines indicate connections with non-specified/multiple in between steps.
Paper: Intracellular Ca2+ Increases and Connexin 43 Hemichannel Opening Are Necessary but Not Sufficient for Thy-1-Induced Astrocyte Migration. Raúl Lagos-Cabré, et al. Int J Mol Sci. 2018 Aug;19(8):2179. PMC6121259, F5
Pathway figure: Signaling pathways involved in TNF/Thy-1-induced astrocyte polarization and migration
